# Replication, recombination and repair

Organism: Bacteria and Archaea
Source: COG database 2024

Orthologous groups:
- AlkA: 3-methyladenine DNA glycosylase/8-oxoguanine DNA glycosylase (COG0122)
- RnhB: Ribonuclease HII (COG0164)
- Nth: Endonuclease III (COG0177)
- UvrA: Excinuclease UvrABC ATPase subunit (COG0178)
- GyrB: DNA gyrase/topoisomerase IV, subunit B (COG0187)
- GyrA: DNA gyrase/topoisomerase IV, subunit A (COG0188)
- UvrD: Superfamily I DNA or RNA helicase (COG0210)
- MutS: DNA mismatch repair ATPase MutS (COG0249)
- ExoIX: 5'-3' exonuclease Xni/ExoIX (flap endonuclease) (COG0258)
- Nei: Formamidopyrimidine-DNA glycosylase (COG0266)
- Dcm: DNA-cytosine methylase Dcm or eukaryotic tRNA-C38 C5-methylase, Dcm/DNMT2/TRDMT1 family (COG0270)
- Lig: NAD-dependent DNA ligase (COG0272)
- DnaB: Replicative DNA helicase (COG0305)
- UvrC: Excinuclease UvrABC, nuclease subunit (COG0322)
- MutL: DNA mismatch repair ATPase MutL (COG0323)
- RnhA: Ribonuclease HI (COG0328)
- Dam: DNA-adenine methylase (COG0338)
- AdaB: DNA repair enzyme Ada (O6-methylguanine-DNA--protein-cysteine methyltransferase) (COG0350)
- RecR: Recombinational DNA repair protein RecR (COG0353)
- DnaG: DNA primase (bacterial type) (COG0358)
- DinP: Nucleotidyltransferase/DNA polymerase DinP involved in DNA repair (COG0389)
- PhrB: Deoxyribodipyrimidine photolyase (COG0415)
- PolB: DNA polymerase B elongation subunit (COG0417)
- SbcC: DNA repair exonuclease SbcCD ATPase subunit (COG0419)
- SbcD: DNA repair exonuclease SbcCD nuclease subunit (COG0420)
- CedB: Crenarchaeal DNA import helicase CedB/HerA or a related bacterial ATPase (COG0433)
- RecA: RecA/RadA recombinase (COG0468)
- HolB: DNA polymerase III, delta prime subunit (COG0470)
- SurE: Broad specificity polyphosphatase and 5'/3'-nucleotidase SurE (COG0496)
- RecN: DNA repair ATPase RecN (COG0497)
- RecD: ATPase/5'-3' helicase helicase subunit RecD of the DNA repair enzyme RecBCD (exonuclease V) (COG0507)
- SrmB: Superfamily II DNA and RNA helicase (COG0513)
- RecQ: Superfamily II DNA helicase RecQ (COG0514)
- TopA: DNA topoisomerase IA (COG0550)
- YrdD: DNA topoisomerase I, ssDNA-binding Zn-finger and Zn-ribbon domains (COG0551)
- UvrB: Excinuclease UvrABC helicase subunit UvrB (COG0556)
- FimB: Integrase/recombinase, includes phage integrase (COG0582)
- DnaE: DNA polymerase III, alpha subunit (COG0587)
- DnaN: DNA polymerase III sliding clamp (beta) subunit, PCNA homolog (COG0592)
- DnaA: Chromosomal replication initiation ATPase DnaA (COG0593)
- RecJ: ssDNA-specific exonuclease RecJ, DHH superfamily, may be involved in archaeal DNA replication intiation (COG0608)
- Ssb: Single-stranded DNA-binding protein (COG0629)
- RuvA: Holliday junction resolvasome RuvABC DNA-binding subunit (COG0632)
- Nfo: Endonuclease IV (COG0648)
- Ung: Uracil-DNA glycosylase (COG0692)
- CrfC: Replication fork clamp-binding protein CrfC (dynamin-like GTPase family) (COG0699)
- XthA: Exonuclease III (COG0708)
- PolA: DNA polymerase I, 3'-5' exonuclease and polymerase domains (COG0749)
- Smf: Predicted Rossmann fold nucleotide-binding protein DprA/Smf involved in DNA uptake (COG0758)
- YraN: Predicted endonuclease distantly related to archaeal Holliday junction resolvase, YraN/UPF0102 family (COG0792)
- RuvC: Holliday junction resolvasome RuvABC endonuclease subunit RuvC (COG0817)
- YtxK: Adenine-specific DNA N6-methylase (COG0827)
- DnaQ: DNA polymerase III, epsilon subunit or related 3'-5' exonuclease (COG0847)
- YhdJ: DNA modification adenine methylase (COG0863)
- RnhC: Ribonuclease HIII (COG1039)
- CinA: ADP-ribose pyrophosphatase domain of DNA damage- and competence-inducible protein CinA (COG1058)
- ENDO3c: Thermostable 8-oxoguanine DNA glycosylase (COG1059)
- Sms: DNA repair protein RadA/Sms, contains AAA+ ATPase domain (COG1066)
- RecB: 3'-5' helicase subunit RecB of the DNA repair enzyme RecBCD (exonuclease V) (COG1074)
- Archaea-specific RecJ-like exonuclease, contains DnaJ-type Zn finger domain (COG1107)
- TopG2: Reverse gyrase (COG1110)
- MPH1: ERCC4-related helicase (COG1111)
- DNA2: Superfamily I DNA and/or RNA helicase (COG1112)
- MutY: Adenine-specific DNA glycosylase, acts on AG and A-oxoG pairs (COG1194)
- RecF: Recombinational DNA repair ATPase RecF (COG1195)
- Mfd: Transcription-repair coupling factor (superfamily II helicase) (COG1197)
- PriA: Primosomal protein N' (replication factor Y) - superfamily II helicase (COG1198)
- DinG: Rad3-related DNA helicase DinG (COG1199)
- RecG: RecG-like helicase (COG1200)
- Lhr: Lhr-like helicase (COG1201)
- Superfamily II helicase, archaea-specific (COG1202)
- BRR2: Replicative superfamily II helicase (COG1204)
- YprA: ATP-dependent helicase YprA, contains C-terminal metal-binding DUF1998 domain (COG1205)
- Mcm2: DNA replicative helicase MCM subunit Mcm2, Cdc46/Mcm family (COG1241)
- YkoV: Non-homologous end joining protein Ku, dsDNA break repair (COG1273)
- HYS2: Archaeal DNA polymerase II, small subunit/DNA polymerase delta, subunit B (COG1311)
- RmuC: DNA anti-recombination protein (rearrangement mutator) RmuC (COG1322)
- RecC: Scaffold subunit RecC of the DNA repair enzyme RecBCD (exonuclease V) (COG1330)
- ScpA: Chromatin segregation and condensation protein Rec8/ScpA/Scc1, kleisin family (COG1354)
- Hop: Intein/homing endonuclease, contains LAGLIDADG-like domain (COG1372)
- RecO: Recombinational DNA repair protein RecO (RecF pathway) (COG1381)
- DNA topoisomerase VI, subunit B (COG1389)
- ATP-dependent RNA circularization protein, DNA/RNA ligase (PAB1020)  family (COG1423)
- HolA: DNA polymerase III, delta subunit (COG1466)
- PriS: Eukaryotic-type DNA primase, small subunit (COG1467)
- CDC6: Cdc6-related protein, AAA superfamily ATPase (COG1474)
- DnaC: DNA replication protein DnaC (COG1484)
- Nfi: Deoxyinosine 3'-endonuclease (endonuclease V) (COG1515)
- YncB: Endonuclease YncB, thermonuclease family (COG1525)
- SplB: DNA thymine dimer repair photolyase (COG1533)
- ComEA: DNA uptake protein ComE or related DNA-binding protein (COG1555)
- XseA: Exonuclease VII, large subunit (COG1570)
- Udg4: Uracil-DNA glycosylase (COG1573)
- Holliday junction resolvase Hjc, archaeal type (COG1591)
- RFA1: ssDNA-binding replication factor A, large subunit (COG1599)
- NreA: Archaeal DNA repair protein NreA (COG1602)
- NurA: ssDNA and dsDNA 5'-3' nuclease NurA, repair of double-stranded DNA breaks (COG1630)
- NucS: Endonuclease NucS, RecB family (COG1637)
- Spo11: DNA topoisomerase VI, subunit A (COG1697)
- DNA replication initiation complex subunit, GINS family (COG1711)
- XseB: Exonuclease VII small subunit (COG1722)
- Adenine-specific DNA methylase, contains a Zn-ribbon domain (COG1743)
- LigC: ATP-dependent DNA ligase (COG1793)
- PolX: DNA polymerase/3'-5' exonuclease PolX (COG1796)
- PolC: Archaeal DNA polymerase II, large subunit (COG1933)
- MUS81: ERCC4-type crossover junction endonuclease (COG1948)
- SpoIVCA: Site-specific DNA recombinase SpoIVCA/DNA invertase PinE (COG1961)
- RadC: DNA repair protein RadC, contains a helix-hairpin-helix DNA-binding motif (COG2003)
- Mpg: 3-methyladenine DNA glycosylase Mpg (COG2094)
- SRAP: ssDNA abasic site-binding protein YedK/HMCES, SRAP family (COG2135)
- AdaA: Methylphosphotriester-DNA--protein-cysteine methyltransferase, contains Zn-binding and AraC-type DNA-binding domains (COG2169)
- PolC: DNA polymerase III, alpha subunit (gram-positive type) (COG2176)
- Mod: Adenine specific DNA methylase Mod (COG2189)
- PriL: Eukaryotic-type DNA primase, large subunit (COG2219)
- HP0602: 3-Methyladenine DNA glycosylase, HhH-GPD/Endo3 superfamily (COG2231)
- RuvB: Holliday junction resolvasome RuvABC, ATP-dependent DNA helicase subunit RuvB (COG2255)
- RarA: Replication-associated recombination protein RarA (DNA-dependent ATPase) (COG2256)
- MutK: Membrane protein MutK/YedI, may be involved in DNA repair (COG2354)
- EndA: Endonuclease I (COG2356)
- DPS: Ferritin-like DNA-binding protein, DPS (DNA Protection under Starvation) family (COG2406)
- DnaX: DNA polymerase III, gamma/tau subunits (COG2812)
- Tag: 3-methyladenine DNA glycosylase Tag (COG2818)
- YhbQ: Predicted endonuclease, GIY-YIG superfamily (COG2827)
- YcjD: Very-short-patch-repair endonuclease (COG2852)
- Slr0479: RecB family exonuclease (COG2887)
- SbcB: Exonuclease I (degrades ssDNA) (COG2925)
- HolC: DNA polymerase III, chi subunit (COG2927)
- NicK: DNA relaxase NicK (COG2946)
- PriB: Primosomal replication protein N (COG2965)
- RdgC: DNA recombination-dependent growth factor RdgC (COG2974)
- YaaA: DNA-binding protein YaaA associated with the oxidative stress response (COG3022)
- YacG: Endogenous inhibitor of DNA gyrase, YacG/DUF329 family (COG3024)
- HolD: DNA polymerase III, psi subunit (COG3050)
- SeqA: Negative regulator of replication initiation SeqA (COG3057)
- MutH: DNA mismatch repair protein MutH (COG3066)
- NdpA: dsDNA-binding nucleoid-associated protein YejK/NdpA (COG3081)
- MatP: Macrodomain Ter protein organizer, MatP/YcbG family (COG3120)
- YebG: dsDNA-binding SOS-regulon protein YebG, induction by DNA damage requires cAMP (COG3141)
- AlkB: Alkylated DNA repair dioxygenase AlkB (COG3145)
- YcaQ: DNA glycosylase YcaQ, repair of DNA interstrand crosslinks (COG3214)
- LigD: DNA ligase D, polymerase domain, archaeal/eukaryal DNA primase (AEP) superfamily (COG3285)
- Predicted 3'-5' exonuclease related to the exonuclease domain of PolB (COG3298)
- Replication protein A (RPA) family protein (COG3390)
- Adenine-specific DNA methylase (COG3392)
- SbmC: DNA gyrase inhibitor GyrI/SbmC (COG3449)
- Top1: DNA topoisomerase IB (COG3569)
- YbjD: Predicted ATP-dependent endonuclease of the OLD family, contains P-loop ATPase and TOPRIM domains (COG3593)
- RepA: RecA-family ATPase (COG3598)
- DnaB2: Replication initiation and membrane attachment protein DnaB (COG3611)
- Mug: G:T/U-mismatch repair DNA glycosylase (COG3663)
- RecT: Recombinational DNA repair protein RecT (COG3723)
- Vsr: G:T-mismatch repair DNA endonuclease Vsr, very short patch repair protein (COG3727)
- H3TH: Predicted 5' DNA nuclease, flap endonuclease-1-like, helix-3-turn-helix (H3TH) domain (COG3743)
- DNA endonuclease related to intein-encoded endonucleases (COG3780)
- Predicted oxygenase catalyzing oxidative demethylation of damaged DNA, 2OG-oxygenase superfamily (COG3826)
- AddB: ATP-dependent helicase/DNAse subunit B (COG3857)
- HKD family nuclease (COG3886)
- Inactivated superfamily I helicase (COG3893)
- PriC: Primosomal replication protein N'' (COG3923)
- DnaD: DNA replication protein DnaD (COG3935)
- Superfamily I DNA and RNA helicases (COG3972)
- HelD: DNA helicase IV (COG3973)
- N-glycosylase/DNA lyase (8-oxoguanine DNA glycosylase) (COG4047)
- ComFA: Superfamily II DNA/RNA helicase required for DNA uptake (late competence protein) (COG4098)
- RecJ: ssDNA-specific exonuclease RecJ (COG4199)
- ArdC: Antirestriction protein ArdC (COG4227)
- Uve: UV DNA damage repair endonuclease (COG4294)
- AlkC: 3-methylpurine DNA glycosylase AlkC (COG4335)
- Site-specific recombinase (COG4389)
- YabA: Regulator of replication initiation timing YabA (COG4467)
- ImuA: Translesion DNA synthesis-associated protein ImuA (COG4544)
- RusA: Holliday junction resolvase RusA (prophage-encoded endonuclease) (COG4570)
- Dob1: Superfamily II RNA helicase (COG4581)
- Adenine-specific DNA methylase, N12 class (COG4646)
- Predicted site-specific recombinase/integrase (COG4688)
- DdrA: Predicted ssDNA annealing protein, contains HHH motif, Rad42/Rad22/RecT/erf family (COG4712)
- YhaN: Predicted ATPase SbcE/YhaN involved in DNA double-strand break repair, contains AAA domain (COG4717)
- GINS: DNA-binding ferritin-like protein (Dps family) (COG4817)
- AlkD: 3-methyladenine DNA glycosylase AlkD (COG4912)
- XerC: Site-specific recombinase XerC (COG4973)
- XerD: Site-specific tyrosine recombinase XerD (COG4974)
- RecB2: Predicted endonuclease, RecB family (COG4998)
- RAD52: Recombinational DNA repair protein (RAD52 pathway) (COG5055)
- MBOAT: O-acyltransferase, MBOAT family (COG5056)
- RFA2: Single-stranded DNA-binding replication protein A (RPA), 30 kD subunit (COG5235)
- RpnC: Recombination-promoting DNA endonuclease RpnC/YadD (COG5464)
- Cdt1: Replication initiator protein WhiP, Cdt1-like family (COG6115)
- PriX: Eukaryotic-type DNA primase, noncatalytic subunit PriX (COG6116)
- Eukaryotic-type DNA primase, small subunit homolog (COG6117)
- Eukaryotic-type DNA primase, LigD-like domain (COG6118)
- GINS23: DNA replication initiation complex subunit, GINS23-like (arCOG05026) family (COG6119)
- TIP: Protein TIP, PCNA inhibitor (COG6123)
- PolB1_PBP1: DNA polymerase PolB1 small subunit PBP1 (COG6124)
- PolB1_PBP2: DNA polymerase PolB1 small subunit PBP2, contains HTH domain (COG6125)
